Type: chemical
Organism: Homo sapiens

Targets:
1. [this chemical] down-regulates the activity of PKN1 by chemical inhibition. PMID 23894351

Regulator: IPA-3
Identifier: CHEBI:101355